NFKB1 signalling complex
Homo sapiens, CORUM

Synonyms: CHUK-NFKB2-REL-IKBKG-SPAG9-NFKB1-NFKBIE-COPB2-TNIP1-NFKBIA-RELA-TNIP2 complex
Functions: canonical NF-kappaB signal transduction
Cell line: HEK293 cells
Purification: tandem affinity purification
Reference: PMID 14743216

Subunits (12):
- CHUK (component of inhibitor of nuclear factor kappa B kinase complex): Inhibitor of nuclear factor kappa-B kinase subunit alpha
- COPB2 (coat protein complex I subunit beta 2): Coatomer subunit beta'
- IKBKG (inhibitor of nuclear factor kappa B kinase regulatory subunit gamma): NF-kappa-B essential modulator
- NFKB1 (nuclear factor kappa B subunit 1): Nuclear factor NF-kappa-B p105 subunit
- NFKB2 (nuclear factor kappa B subunit 2): Nuclear factor NF-kappa-B p100 subunit
- NFKBIA (NFKB inhibitor alpha): NF-kappa-B inhibitor alpha
- NFKBIE (NFKB inhibitor epsilon): NF-kappa-B inhibitor epsilon
- REL (REL proto-oncogene, NF-kB subunit): Proto-oncogene c-Rel
- RELA (RELA proto-oncogene, NF-kB subunit): Transcription factor p65
- SPAG9 (sperm associated antigen 9): C-Jun-amino-terminal kinase-interacting protein 4
- TNIP1 (TNFAIP3 interacting protein 1): TNFAIP3-interacting protein 1
- TNIP2 (TNFAIP3 interacting protein 2): TNFAIP3-interacting protein 2
